Reaction: 4-(Nitrosoamino)-1-(3-pyridinyl)-1-butanone (MNXM10159) + formaldehyde (MNXM1364673) = 4-[(Hydroxymethyl)nitrosoamino]-1-(3-pyridinyl)-1-butanone (MNXM10162)
Mass and charge balanced.
Compounds:
- 4-(Nitrosoamino)-1-(3-pyridinyl)-1-butanone (MNXM10159; chebi:82562), C9H11N3O2, charge 0, SMILES O=NNCCCC(=O)C1=CN=CC=C1
- formaldehyde (MNXM1364673; chebi:16842), CH2O, charge 0, SMILES [H]C([H])=O
- 4-[(Hydroxymethyl)nitrosoamino]-1-(3-pyridinyl)-1-butanone (MNXM10162; chebi:82561), C10H13N3O3, charge 0, SMILES O=NN(CO)CCCC(=O)C1=CN=CC=C1

The same reaction in each source database:
- KEGG: 4-[(Hydroxymethyl)nitrosoamino]-1-(3-pyridinyl)-1-butanone <=> 4-(Nitrosoamino)-1-(3-pyridinyl)-1-butanone + Formaldehyde
- ModelSEED: 4-[(Hydroxymethyl)nitrosoamino]-1-(3-pyridinyl)-1-butanone = Formaldehyde + 4-(Nitrosoamino)-1-(3-pyridinyl)-1-butanone
- VMH: 4-[(Hydroxymethyl)Nitrosoamino]-1-(3-Pyridinyl)-1-Butanone => formaldehyde + 4-(Nitrosoamino)-1-(3-Pyridinyl)-1-Butanone

Names: R09431

Source identifiers: KEGG R09431, ModelSEED rxn16268, VMH HMR_7068
MetaNetX MNXR112855
